# SutR - Corynebacteriaceae

Organism: Corynebacteriaceae
Source: RegPrecise 3
Regulator type: Transcription factor
Regulation mode: repressor
Genomes: Corynebacterium efficiens YS-314 (2 genes); Corynebacterium glutamicum ATCC 13032 (2 genes)
Most common sites: ATGATGGATTCATCAT, ATGATGGATCCGTCAT

Regulated gene orthologs, most conserved first:
- sutR (Predicted sulfate transport transcriptional regulator SutR, ArsR family): 2 of 2 genomes (CE0945, cg0993)
- sufP (Predicted sulfate permease): 2 of 2 genomes (CE0944, cg0992)

Biological process: Sulfur metabolism
Effector: Sulfate
Regulator family: ArsR
